Text mining of the figure suggests these Homo sapiens genes: CEACAM1, MARCO, SYK, HLA-E
Text mining of the figure suggests these Mus musculus genes: Tlr2, Ceacam1, Marco, Syk, Tlr8, Tlr9, Ifna

Caption: a| Moraxella catarrhalis and Neisseria meningitidis use specific virulence proteins to activate carcinoembryonic antigen–related cell adhesion molecule 1 (CEACAM1), which co-associates with and inhibits Toll-like receptor-2 (TLR2) signalling. The underlying crosstalk involves phosphorylation of the CEACAM1 immunoreceptor tyrosine-based inhibitory motif (ITIM), which recruits Src homology 2 domain-containing protein-tyrosine phosphatase 1 (SHP1); this suppresses the phosphorylation of phosphatidylinositol-3 kinase (PI3K) and downstream activation of the AKT-mediated pro-inflammatory pathway. b| Serotypes of Group B Streptococcus (GBS) bind sialic acid-recognizing immunoglobulin-superfamily lectins (Siglecs), either through molecular mimicry of host sialylated glycans or through a cell wall-anchored protein. GBS activation of ITIM-bearing Siglec-5 or Siglec-9 activates inhibitory SHP2–dependent signals that interfere with cellular activation and antimicrobial functions. c| Staphylococcus aureus uses the ITIM-containing paired Ig-like receptor B (PIR-B) to crosstalk with and inhibit the TLR2-induced inflammatory response, possibly by inhibiting the PI3K–AKT pathway. d| Human cytomegalovirus (HCMV) expresses an MHC class I homologue, UL18, which interacts with ILT2 and activates ITIM-dependent and SHP1–mediated signalling. This inhibits natural killer (NK) cell activating receptors, such as the NK group 2, member C (NKG2C)–CD94 complex, and interferes with NK cell-mediated cytolysis of the HCMV-infected cell. e| Upon activation by viruses, the ITIM-bearing DC immunoreceptor (DCIR) becomes internalized into endosomes and inhibits endosomal TLRs — specifically, it inhibits production of TLR8-induced interleukin-12 (IL-12) and TLR9-induced interferon-α (IFNα) in conventional and plasmacytoid dendritic cells, respectively. f| Escherichia coli evades macrophage receptor with collagenous structure (MARCO)-dependent phagocytic killing through an inhibitory crosstalk with FcγRIII. Specifically, nonopsonized E. coli binds with low-affinity to FcγRIII and induces partial phosphorylation of the FcRγ ITAM (ITAMi), leading to weak mobilization of spleen tyrosine kinase (SYK) but strong recruitment of SHP1. SHP1 dephosphorylates PI3K and impairs MARCO-dependent phagocytosis.
Paper: Microbial manipulation of receptor crosstalk in innate immunity. George Hajishengallis, et al. Nat Rev Immunol. ;11(3):187-200. PMC3077082, F1
Pathway figure: Microbial manipulation of receptor crosstalk in innate immunity
